Pathway figure: Synthesis of menaquinone (MK) in E
Paper: Enzymatic Transition States and Drug Design. Vern L. Schramm. Chem Rev. 2018 Nov 28;118(22):11194-11258. PMC6615489, F54

Caption: Synthesis of menaquinone (MK) in E. coli and S. coelicolor. SEPHCHC, 2-succinyl-5-enolpyruvyl-6-hydroxy-3-cyclohexene-1-carboxylate; SHCHC, (1R,6R)-2-succinyl-6-hydroxy-2,4-cyclohexadiene-1-carboxylate; DHNA, 1,4-dihydroxy-2-naphthoate. Pathway enzymes: E. coli Men proteins: MenF, isochorismate synthase; MenD, SEPHCHC synthase; MenH, SHCHC synthase; MenC, o-succinylbenzoate (OSB) synthase; MenE, OSB-CoA synthase; MenB, DHNA-CoA synthase; Ydil, DHNA-CoA thioesterase; MenA, DHNA polyprenyltransferase; MenG, demethylmena-quinone/demethylphylloquinone methyltransferase; MqnA (SCO4506), chorismate dehydratase; MqnE (SCO4494), aminofutalosine synthase; MqnB (SCO4327), aminofutalosine hydrolase; MqnC (SCO4550), DHFL cyclase; MqnD (SCO4326), DHNA synthase; MqnX, amino-deoxyfutalosine deaminase. Compounds are depicted in their quinol forms. Conversion of menaquinol to MK is believed to be nonenzymatic. Reproduced with permission from Biocatalytic Potential of Enzymes Involved in the Biosynthesis of Isoprenoid Quinones. Chemcatchem 2018, 9, 124–135. Copyright 2018 Wiley Online Library.
